Organisms with evidence: Thermococcus kodakarensis KOD1, Pyrococcus furiosus, Arabidopsis thaliana, Escherichia coli str. K-12 substr. MG1655, Saccharomyces cerevisiae, Spinacia oleracea, Bifidobacterium bifidum, Sulfurisphaera tokodaii, Limosilactobacillus fermentum, Lactococcus lactis, Homo sapiens, Mycoplasmoides pneumoniae M129, Giardia duodenalis, Thermotoga maritima, Mycobacterium tuberculosis H37Rv, Methanocaldococcus jannaschii, Enterococcus faecalis, Synechocystis sp. PCC 6803, Methanothermobacter thermautotrophicus str. Delta H, Zea mays, Synechococcus elongatus PCC 7942 = FACHB-805, Hevea brasiliensis, Streptococcus mutans, Lactiplantibacillus plantarum, Methylorubrum extorquens AM1, Thermoproteus tenax, Streptococcus sanguinis, Lactobacillus delbrueckii subsp. bulgaricus, Pyrococcus woesei
Source: MetaCyc

Steps:
1. D-glucopyranose + ADP => D-glucopyranose 6-phosphate + AMP + H+ (EC 2.7.1.147)
   enzyme: ADP-dependent glucokinase [Thermococcus kodakarensis], encoded by glkA (TK1110)
   enzyme: ADP-dependent glucokinase [Pyrococcus furiosus], encoded by glkA (PF0312); cofactors: Mg2+, Mn2+
2. α-D-glucose 6-phosphate <=> β-D-fructofuranose 6-phosphate (EC 5.3.1.9)
   enzyme: phosphoglucose isomerase [Arabidopsis thaliana], encoded by PGI1 (At4g24620); located in plastid
   enzyme: glucose-6-phosphate isomerase [Escherichia coli], encoded by pgi (b4025); inhibited by phosphoenolpyruvate (competitive), D-gluconate 6-phosphate; located in cytosol
   enzyme: phosphohexose isomerase, gene not recorded; inhibited by Hg2+, Ni2+, Sr2+, Zn2+, Cd2+, D-gluconate 6-phosphate (competitive), D-ribulose 5-phosphate (competitive), D-ribose 5-phosphate (competitive)
   enzyme: glucose-6-phosphate isomerase [Saccharomyces cerevisiae], encoded by PGI1 (YBR196C)
   enzyme: glucose-6-phosphate isomerase, gene not recorded (protein cytosolic glucose-6-phosphate isomerase)
   enzyme: glucose-6-phosphate isomerase [Spinacia oleracea], encoded by GPIS; located in cytoplasm
   enzyme: glucose-6-phosphate isomerase [Bifidobacterium bifidum], encoded by pgi
   enzyme: glucose-6-phosphate isomerase [Sulfolobus tokodaii], encoded by ST0242 (STK_02420)
   enzyme: glucose-6-phosphate isomerase [Lactobacillus fermentum], encoded by fruI (Q83XM3)
   enzyme: glucose-6-phosphate isomerase [Lactococcus lactis], encoded by pgi (LL2168)
   enzyme: glucose-6-phosphate isomerase [Homo sapiens], encoded by GPI (P06744)
   enzyme: glucose-6-phosphate isomerase [Mycoplasma pneumoniae], encoded by pgi (MPN_250); located in cytosol
   enzyme: glucose-6-phosphate isomerase [Giardia intestinalis], encoded by GL50803_9115 (E2RTY6)
   enzyme: glucose-6-phosphate isomerase [Pyrococcus furiosus], encoded by pgiA (PF0196)
   enzyme: glucose-6-phosphate isomerase [Thermotoga maritima], encoded by pgi (TM_1385)
   enzyme: glucose-6-phosphate isomerase [Mycobacterium tuberculosis], encoded by pgi (Rv0946c); located in inner membrane (sensu Actinobacteria), cytosol
3. β-D-fructofuranose 6-phosphate + ADP <=> H+ + β-D-fructose 1,6-bisphosphate + AMP (EC 2.7.1.146)
   enzyme: ADP-dependent phosphofructokinase [Pyrococcus furiosus], encoded by pfkA (PF1784); cofactors: Co2+, Mn2+, Mg2+; inhibited by ATP (competitive), AMP (competitive), sodium chloride, potassium chloride
4. β-D-fructose 1,6-bisphosphate <=> glycerone phosphate + D-glyceraldehyde 3-phosphate (EC 4.1.2.13)
   enzyme: fructose-1,6-bisphosphate aldolase, gene not recorded (protein cytosolic fructose-bisphosphate aldolase)
   enzyme: D-fructose-1,6-bisphosphate D-glyceraldehyde-3-phosphate-lyase (glycerone-phosphate-forming) [Methanocaldococcus jannaschii], encoded by MJ1585
   enzyme: fructose-1,6-bisphosphate aldolase, gene not recorded (protein fructose-1,6-bisphosphate aldolase subunit); inhibited by D-ribose 5-phosphate (competitive), AMP (competitive), ADP (competitive), ATP
   enzyme: fructose bisphosphate aldolase, gene not recorded (protein fructose bisphosphate aldolase subunit); inhibited by EDTA
   enzyme: fructose-bisphosphate aldolase [Homo sapiens], encoded by ALDOC (P09972), ALDOA (P04075)
   enzyme: fructose-1,6-bisphosphate aldolase [Spinacia oleracea], encoded by FBA2 (P16096); located in chloroplast
   enzyme: fructose-1,6-bisphosphate aldolase, gene not recorded; activated by D-ribose 5-phosphate; inhibited by L-dehydro-ascorbate, phosphoenolpyruvate, D-gluconate 6-phosphate
   enzyme: fructose-bisphosphate aldolase, gene not recorded
   enzyme: fructose bisphosphate aldolase [Escherichia coli], encoded by fbaA (b2925); cofactors: Zn2+; activated by ammonium, K+; inhibited by Ni2+, EDTA; located in cell wall (sensu Gram-negative Bacteria), inner membrane (sensu Gram-negative Bacteria), cytosol
   enzyme: fructose-1,6-bisphosphate aldolase [Methanocaldococcus jannaschii], encoded by aroA' (MJ0400)
   enzyme: fructose-bisphosphate aldolase, gene not recorded; cofactors: Zn2+
   enzyme: fructose-1,6-bisphosphate aldolase [Spinacia oleracea], encoded by FBA1 (P29356); located in cytosol
   enzyme: fructose-bisphosphate aldolase [Escherichia coli], encoded by fbaB (b2097); activated by citrate; inhibited by borohydride (irreversible); located in cytosol
   enzyme: fructose-1,6-bisphosphate aldolase [Pyrococcus furiosus], encoded by fba (PF1956); activated by citrate
   enzyme: D-fructose 1,6-bisphosphate aldolase, gene not recorded (protein fructose-1,6-biphosphate aldolase); inhibited by glycerone phosphate (competitive)
   enzyme: fructose-bisphosphate aldolase [Mycoplasma pneumoniae], encoded by fba (MPN_025)
   enzyme: fructose-bisphosphate aldolase [Homo sapiens], encoded by ALDOB (P05062); located in cytoplasm
   enzyme: fructose-bisphosphate aldolase [Enterococcus faecalis], encoded by fba
   enzyme: fructose-bisphosphate aldolase [Synechocystis sp. PCC 6803], encoded by fbaA (sll0018), fbaB (slr0943)
5. D-glyceraldehyde 3-phosphate + H2O + 2 oxidized ferredoxin [iron-sulfur] cluster => 3-phospho-D-glycerate + 2 reduced ferredoxin [iron-sulfur] cluster + 3 H+ (EC 1.2.7.6)
   enzyme: glyceraldehyde-3-phosphate ferredoxin oxidoreductase, gene not recorded; cofactors: molybdopterin, Zn2+, Fe2+, W+6
   enzyme: glyceraldehyde-3-phosphate ferredoxin oxidoreductase [Pyrococcus furiosus], encoded by gor
6. 3-phospho-D-glycerate <=> 2-phospho-D-glycerate (EC 5.4.2.12)
   enzyme: 2,3-bisphosphoglycerate-independent phosphoglycerate mutase [Escherichia coli], encoded by gpmM (b3612); cofactors: Mn2+; located in cytosol
   enzyme: 2,3-bisphosphoglycerate-independent phosphoglycerate mutase [Mycoplasma pneumoniae], encoded by pgmI (MPN_628)
   enzyme: phosphoglycerate mutase [Methanothermobacter thermautotrophicus], encoded by apgM1 (MTH_1591), apgM2 (MTH_418)
   enzyme: 2,3-bisphosphoglycerate-independent phosphoglycerate mutase [Methanocaldococcus jannaschii], encoded by apgM1 (MJ1612); activated by Mg2+ (allosteric)
   enzyme: 2,3-bisphosphoglycerate-dependent phosphoglycerate mutase [Zea mays], encoded by PGAM-i (P30792); located in cytosol
   enzyme: phosphoglycerate mutase [Synechococcus elongatus], encoded by pgam1 (Q31R02)
   enzyme: 2,3-bisphosphoglycerate-independent phosphoglycerate mutase [Pyrococcus furiosus], encoded by pgm
7. 2-phospho-D-glycerate <=> phosphoenolpyruvate + H2O (EC 4.2.1.11)
   enzyme: phosphoglycerate enolase [Homo sapiens], encoded by ENO2 (P09104), ENO3 (P13929), ENO1 (P06733); located in cytosol
   enzyme: enolase [Pyrococcus furiosus], encoded by eno (PF0215); cofactors: Mn2+, Mg2+; inhibited by citrate (competitive), D-threo-isocitrate
   enzyme: enolase [Saccharomyces cerevisiae], encoded by ENO2 (YHR174W)
   enzyme: enolase, gene not recorded (protein cytosolic enolase); activated by Mg2+; inhibited by diphosphate (competitive), Ni2+ (competitive), 2-phosphoglycolate (competitive), fluoride, Ca2+ (noncompetitive)
   enzyme: enolase, gene not recorded (protein Eno); cofactors: Mg2+; inhibited by phosphate (competitive), fluoride (competitive)
   enzyme: enolase [Hevea brasiliensis], encoded by ENO1 (Q9LEJ0)
   enzyme: enolase [Synechococcus elongatus], encoded by eno (Synpcc7942_0639)
   enzyme: enolase, gene not recorded
   enzyme: phosphopyruvate hydratase [Methanothermobacter thermautotrophicus], encoded by eno (MTH_43)
   enzyme: enolase [Escherichia coli], encoded by eno (b2779); cofactors: Mg2+; inhibited by fluoride; located in cytosol, extracellular space, cytoskeleton
   enzyme: enolase [Streptococcus mutans], encoded by eno (SMU_1247); activated by Mg2+ (allosteric); inhibited by fluoride (competitive), fluoride (noncompetitive), acidulated phosphate fluoride (competitive)
   enzyme: enolase [Mycoplasma pneumoniae], encoded by eno (MPN_606)
   enzyme: enolase [Lactobacillus plantarum], encoded by eno (Q5NJY7)
   enzyme: enolase [Arabidopsis thaliana], encoded by LOC2 (At2g36530); located in cytoplasm
   enzyme: enolase, gene not recorded (protein plastidic enolase); activated by Mg2+; inhibited by Ca2+ (competitive), 2-phosphoglycolate (competitive), diphosphate (competitive), fluoride, Ni2+ (competitive)
   enzyme: enolase [Thermotoga maritima], encoded by eno; located in cytosol
   enzyme: enolase [Methylobacterium extorquens], encoded by eno
8. H+ + phosphoenolpyruvate + ADP => pyruvate + ATP (EC 2.7.1.40)
   enzyme: pyruvate kinase, gene not recorded (protein pyruvate kinase α subunit + pyruvate kinase β subunit); cofactors: K+, Mg2+; activated by D-gluconate 6-phosphate (allosteric); inhibited by oxalate, 2-oxoglutarate, citrate
   enzyme: pyruvate kinase, gene not recorded (protein pyruvate kinase subunit); activated by Co2+ (allosteric), Mn2+ (allosteric), Mg2+ (allosteric), phosphoenolpyruvate (allosteric)
   enzyme: pyruvate kinase, gene not recorded (protein pyruvate kinase subunit); cofactors: K+, Mg2+; inhibited by β-D-fructose 1,6-bisphosphate, L-glutamate (allosteric), ATP (allosteric)
   enzyme: pyruvate kinase [Escherichia coli], encoded by pykF (b1676); cofactors: K+, Mg2+; activated by Ca2+, β-D-fructose 1,6-bisphosphate (allosteric), PTSH-MONOMER (allosteric); inhibited by ATP, Ca2+, GTP, succinyl-CoA; located in cytosol
   enzyme: pyruvate kinase [Synechococcus elongatus], encoded by pyk (Q31S39)
   enzyme: pyruvate kinase, gene not recorded (protein pyruvate kinase subunit); activated by Mg2+ (allosteric), Mn2+ (allosteric), β-D-fructose 1,6-bisphosphate (allosteric), ammonium (allosteric), K+ (allosteric); inhibited by phosphate (allosteric)
   enzyme: pyruvate kinase [Lactococcus lactis], encoded by pyk (LL1332); cofactors: Mg2+; activated by β-D-fructose 1,6-bisphosphate (allosteric)
   enzyme: pyruvate kinase [Homo sapiens], encoded by PKLR (P30613)
   enzyme: pyruvate kinase, gene not recorded; cofactors: K+, Mg2+; activated by L-aspartate (allosteric); inhibited by L-glutamate (allosteric), rutin, oxalate, quercetin
   enzyme: pyruvate kinase [Escherichia coli], encoded by pykA (b1854); cofactors: K+, Mg2+; activated by D-ribose 5-phosphate, AMP (allosteric), D-glucose 6-phosphate; inhibited by phosphate (noncompetitive); located in cytosol
   enzyme: pyruvate kinase [Thermotoga maritima], encoded by pyk (TM_0208)
   enzyme: pyruvate kinase, gene not recorded (protein pyruvate kinase subunit); cofactors: K+, Mg2+; activated by L-aspartate, CMP (allosteric), GMP, AMP, phosphate, L-tryptophan, GDP, 3-phospho-D-glycerate, UDP (allosteric); inhibited by oxalate (competitive), ATP (competitive), fumarate, ATP (noncompetitive), oxalate (noncompetitive), Ni2+, Ca2+, citrate
   enzyme: pyruvate kinase [Homo sapiens], encoded by PKM2 (P14618); located in cytosol
   enzyme: pyruvate kinase, gene not recorded
   enzyme: pyruvate kinase, gene not recorded; cofactors: Mn2+, Mg2+; activated by glucose-1,6-bisphosphate, β-D-fructose 1,6-bisphosphate, cyclic-AMP; inhibited by ADP, ATP, L-alanine (allosteric), Ca2+
   enzyme: pyruvate kinase [Thermoproteus tenax], encoded by pyk
   enzyme: pyruvate kinase [Pyrococcus furiosus], encoded by PF1188
   enzyme: pyruvate kinase [Streptococcus sanguinis], encoded by pykF
9. 2 H+ + phosphate + phosphoenolpyruvate + AMP <=> H2O + pyruvate + ATP (EC 2.7.9.2)
   enzyme: phosphoenolpyruvate synthetase [Escherichia coli], encoded by ppsA (b1702); cofactors: Mg2+; inhibited by 2-oxoglutarate, oxalate, fluoride, phosphoenolpyruvate, oxaloacetate, AMP, ADP, p-hydroxymercuribenzoate; located in cytosol
   enzyme: phosphoenolpyruvate synthetase [Pyrococcus furiosus], encoded by ppsA (PF0043); cofactors: Ca2+
   enzyme: pyruvate, water dikinase, gene not recorded (protein pyruvate, water dikinase monomer)
   follows step 7
10. D-glyceraldehyde 3-phosphate <=> glycerone phosphate (EC 5.3.1.1)
   enzyme: triosephosphate isomerase [Lactococcus lactis], encoded by tpiA (LL1134)
   enzyme: D-glyceraldehyde-3-phosphate aldose-ketose-isomerase [Methanocaldococcus jannaschii], encoded by tpiA (MJ1528)
   enzyme: triosephosphate isomerase [Lactobacillus delbrueckii], encoded by tpiA (O32757)
   enzyme: triose phosphate isomerase, gene not recorded (protein cytosolic triose phosphate isomerase); inhibited by β-D-fructose 1,6-bisphosphate, 2-phosphoglycolate, succinate, ATP, citrate, 2-phospho-D-glycerate (competitive), 2,3-diphospho-D-glycerate (competitive), β-D-glucose 6-phosphate, β-D-fructofuranose 6-phosphate, 3-phospho-D-glycerate (competitive), α-D-glucopyranose 1-phosphate, phosphoenolpyruvate (competitive), chloroacetol-phosphate (irreversible)
   enzyme: triosephosphate isomerase [Methanothermobacter thermautotrophicus], encoded by tpiA (MTH_1041)
   enzyme: triosephosphate isomerase [Thermotoga maritima], encoded by pgk (TM_0689); located in cytosol
   enzyme: triosephosphate isomerase [Synechocystis sp. PCC 6803], encoded by tpiA (Q95554)
   enzyme: triosephosphate isomerase [Homo sapiens], encoded by TPI1 (P60174)
   enzyme: triose phosphate isomerase [Pyrococcus woesei], encoded by tpiA (P62003)
   enzyme: triosephosphate isomerase [Mycoplasma pneumoniae], encoded by tpiA (MPN_629)
   enzyme: triosephosphate isomerase, gene not recorded (protein cytosolic triosephosphate isomerase); inhibited by iodoacetate, arsenate (competitive), 2-phosphoglycolate (competitive), copper sulfate, p-hydroxymercuribenzoate
   enzyme: triose-phosphate isomerase [Arabidopsis thaliana], encoded by CTIMC (At3g55440); inhibited by glutathione disulfide
   enzyme: triosephosphate isomerase, gene not recorded (protein plastidic triosephosphate isomerase); inhibited by p-hydroxymercuribenzoate, copper sulfate, iodoacetate, arsenate (competitive), 2-phospho-D-glycerate (competitive)
   enzyme: triose-phosphate isomerase [Escherichia coli], encoded by tpiA (b3919); inhibited by 2-phosphoglycolate (competitive); located in cytosol
   follows step 4

Genes (44): glkA, PGI1, pgi, GPIS, ST0242, fruI, GPI, GL50803_9115, pgiA, pfkA, MJ1585, ALDOC, FBA2, ALDOA, fbaA, aroA', FBA1, fbaB, fba, ALDOB, gor, gpmM, pgmI, apgM1, PGAM-i, apgM2, pgam1, pgm, ENO2, eno, ENO1, ENO3, LOC2, pykF, pyk, PKLR, pykA, PKM2, PF1188, ppsA, tpiA, pgk, TPI1, CTIMC

Pathway name: glycolysis V (Pyrococcus)

Identifier: P341-PWY
Synonyms: archaeal Embden-Meyerhof pathway; archaeal Embden-Meyerhof-Parnas pathway; archaeal EMP pathway
Pathway class: Glycolysis
Linked pathways: pyruvate -> pyruvate fermentation to acetate III -> pyruvate fermentation to acetate and alanine; glycerone phosphate -> archaetidylserine and archaetidylethanolamine biosynthesis
Expected taxonomic range: Archaea
Key reactions: glyceraldehyde-3-phosphate ferredoxin oxidoreductase; ADP-dependent phosphofructokinase
